A KEGG ortholog group

[Pathways]
* Glycosylphosphatidylinositol (GPI)-anchor biosynthesis (map00563)
* Metabolic pathways (map01100)

[Diseases]
* Inherited glycosylphosphatidylinositol deficiencies (H01489)
* Neurodevelopmental disorder with movement abnormalities or hypotonia (H02397)

The ortholog described above: GPI-anchor transamidase subunit K
KEGG ortholog K05290
Symbol: PIGK

[Genes in model organisms]
* Homo sapiens (human): PIGK
* Mus musculus (house mouse): Pigk
* Drosophila melanogaster (fruit fly): PIG-K
* Caenorhabditis elegans (nematode): pigk-1
* Saccharomyces cerevisiae (budding yeast): GPI8
* Arabidopsis thaliana (thale cress): AT1G08750
* Rattus norvegicus (rat): Pigk
* Danio rerio (zebrafish): pigk
* Schizosaccharomyces pombe (fission yeast): gpi8
* Oryza sativa japonica (Japanese rice): 4328747

[Cross-references]
* GO: 0003923

[References]
* Yu J et al. The affected gene underlying the class K glycosylphosphatidylinositol (GPI) surface protein defect codes for the GPI transamidase. Proc Natl Acad Sci U S A 94:12580-5 (1997) PMID:9356492
